Candidate Homo sapiens genes, from OCR of the figure and alias matching: NGF, PC, EGR1

Caption: NGF-driven differentiation of PC12 cells requires a signal(s) generated from the UPAR immediate-early gene product. NGF binding to its receptor activates a signal transduction pathway(s) that preferentially induces UPAR expression (shortbroken andthicksolidlines), as well as a pathway(s)—shared by EGF—that induces other immediate-early genes (thicksolidline). Induced UPAR protein is incorporated into the cell membrane, where it generates a signal (shortbrokenline), along with other primary response genes (thinsolidline), that is required for the induction of secondary response genes such as collagenase-1 and transin. Continued progress along the NGF-induced differentiation pathway requires both a signal(s) generated from the induced UPAR protein and additional signals that continue to be generated by the NGF–TrkA complex. As described in the text, PKCδ may modulate the NGF-restricted signal transduction pathway (), leading to the differential expression of UPAR observed in response to NGF versus EGF. MAPKK, MAP kinase kinase.
Paper: The Urokinase Plasminogen Activator Receptor (UPAR) Is Preferentially Induced by Nerve Growth Factor in PC12 Pheochromocytoma Cells and Is Required for NGF-Driven Differentiation. Robin Farias-Eisner, et al. J Neurosci. 2000 Jan 1;20(1):230-239. PMC6774117, F10
Pathway figure: NGF-driven differentiation of PC12 cells requires a signal(s) generated from the UPAR immediate-early gene product
